ER activation of mGluRs is organized via caveolins into brain region specific functional microdomains
Estrogen receptors stimulate brain region specific metabotropic glutamate receptors to rapidly initiate signal transduction pathways. John Meitzen, et al. J Chem Neuroanat. ;42(4):236-241. PMC3146967, F1

ER activation of mGluRs is organized via caveolins into brain region specific functional microdomains. A. Schematic of proposed estradiol/ER/mGluR signaling microdomains as organized by caveolin proteins in hippocampal neurons. Caveolin 1 organizes ERα to mGluR1a to activate the MEK pathway which induces CREB phosphorylation. Caveolin 3 organizes ERα to mGluR2 which activates PKA/CaM signaling to attenuate CREB phosphorylation. Abbreviations: ER, estrogen receptor; AC, adenylyl cyclase; PKA, protein kinase A; CaM, Calmodulin; CaMKIV, calmodulin-dependent protein kinase IV; PLC, phospholipase C; MEK, mitogen-activated protein kinase kinase; MAPK, mitogen-activated protein kinase; RAF, rapidly accelerated fibrosarcoma kinase; RSK, p90 ribosomal protein S6 kinase; CREB, cyclic-AMP response element binding protein. B. Summary depicting how ERs link to different mGluRs depending on brain region. Question marks indicate as yet undetermined caveolins or mGluRs.
